MNXR196454: reaction in the MetaNetX namespace

Reaction: CPD-18076 (MNXM1371175) + L-asparagine residue (MNXM7711) = Glc3Man9(GlcNAc)2-[protein] (MNXM148767) + H(+) (MNXM1) + C80 dolichol diphosphate (MNXM726933)
Mass and charge balanced.

The same reaction in each source database:
- ModelSEED rxn47995: Protein-L-Asparagine + CPD-18076 = Dolichyl diphosphate + CPD-18077
